Organism: Homo sapiens

Regulation collected from pathway and interaction resources:
- BIRC6+RPS27A complex activates [this gene product] [SIGNOR; PMID 34199813]
- BIRC6+UBA52 complex activates [this gene product] [SIGNOR; PMID 34199813]
- BIRC6+UBB complex activates [this gene product] [SIGNOR; PMID 34199813]
- BIRC6+UBC complex activates [this gene product] [SIGNOR; PMID 34199813]
- RPS27A+UBE2A complex activates [this gene product] [SIGNOR; PMID 34199813]
- RPS27A+UBE2B complex activates [this gene product] [SIGNOR; PMID 34199813]
- RPS27A+UBE2C complex activates [this gene product] [SIGNOR; PMID 34199813]
- RPS27A+UBE2D1 complex activates [this gene product] [SIGNOR; PMID 34199813]
- RPS27A+UBE2D2 complex activates [this gene product] [SIGNOR; PMID 34199813]
- RPS27A+UBE2D3 complex activates [this gene product] [SIGNOR; PMID 34199813]
- RPS27A+UBE2D4 complex activates [this gene product] [SIGNOR; PMID 34199813]
- RPS27A+UBE2E1 complex activates [this gene product] [SIGNOR; PMID 34199813]
- RPS27A+UBE2E2 complex activates [this gene product] [SIGNOR; PMID 34199813]
- RPS27A+UBE2E3 complex activates [this gene product] [SIGNOR; PMID 34199813]
- RPS27A+UBE2G1 complex activates [this gene product] [SIGNOR; PMID 34199813]
- RPS27A+UBE2G2 complex activates [this gene product] [SIGNOR; PMID 34199813]
- RPS27A+UBE2H complex activates [this gene product] [SIGNOR; PMID 34199813]
- RPS27A+UBE2I complex activates [this gene product] [SIGNOR; PMID 34199813]
- RPS27A+UBE2J1 complex activates [this gene product] [SIGNOR; PMID 34199813]
- RPS27A+UBE2J2 complex activates [this gene product] [SIGNOR; PMID 34199813]
- RPS27A+UBE2K complex activates [this gene product] [SIGNOR; PMID 34199813]
- RPS27A+UBE2L3 complex activates [this gene product] [SIGNOR; PMID 34199813]
- RPS27A+UBE2L5 complex activates [this gene product] [SIGNOR; PMID 34199813]
- RPS27A+UBE2L6 complex activates [this gene product] [SIGNOR; PMID 34199813]
- RPS27A+UBE2M complex activates [this gene product] [SIGNOR; PMID 34199813]
- RPS27A+UBE2N complex activates [this gene product] [SIGNOR; PMID 34199813]
- RPS27A+UBE2NL complex activates [this gene product] [SIGNOR; PMID 34199813]
- RPS27A+UBE2Q1 complex activates [this gene product] [SIGNOR; PMID 34199813]
- RPS27A+UBE2Q2 complex activates [this gene product] [SIGNOR; PMID 34199813]
- RPS27A+UBE2R2 complex activates [this gene product] [SIGNOR; PMID 34199813]
- RPS27A+UBE2S complex activates [this gene product] [SIGNOR; PMID 34199813]
- RPS27A+UBE2T complex activates [this gene product] [SIGNOR; PMID 34199813]
- RPS27A+UBE2U complex activates [this gene product] [SIGNOR; PMID 34199813]
- RPS27A+UBE2V1 complex activates [this gene product] [SIGNOR; PMID 34199813]
- RPS27A+UBE2V2 complex activates [this gene product] [SIGNOR; PMID 34199813]
- RPS27A+UBE2W complex activates [this gene product] [SIGNOR; PMID 34199813]
- RPS27A+UBE2Z complex activates [this gene product] [SIGNOR; PMID 34199813]
- UBA52+UBE2A complex activates [this gene product] [SIGNOR; PMID 34199813]
- UBA52+UBE2B complex activates [this gene product] [SIGNOR; PMID 34199813]
- UBA52+UBE2C complex activates [this gene product] [SIGNOR; PMID 34199813]
- UBA52+UBE2D1 complex activates [this gene product] [SIGNOR; PMID 34199813]
- UBA52+UBE2D2 complex activates [this gene product] [SIGNOR; PMID 34199813]
- UBA52+UBE2D3 complex activates [this gene product] [SIGNOR; PMID 34199813]
- UBA52+UBE2D4 complex activates [this gene product] [SIGNOR; PMID 34199813]
- UBA52+UBE2E1 complex activates [this gene product] [SIGNOR; PMID 34199813]
- UBA52+UBE2E2 complex activates [this gene product] [SIGNOR; PMID 34199813]
- UBA52+UBE2E3 complex activates [this gene product] [SIGNOR; PMID 34199813]
- UBA52+UBE2G1 complex activates [this gene product] [SIGNOR; PMID 34199813]
- UBA52+UBE2G2 complex activates [this gene product] [SIGNOR; PMID 34199813]
- UBA52+UBE2H complex activates [this gene product] [SIGNOR; PMID 34199813]
- UBA52+UBE2I complex activates [this gene product] [SIGNOR; PMID 34199813]
- UBA52+UBE2J1 complex activates [this gene product] [SIGNOR; PMID 34199813]
- UBA52+UBE2J2 complex activates [this gene product] [SIGNOR; PMID 34199813]
- UBA52+UBE2K complex activates [this gene product] [SIGNOR; PMID 34199813]
- UBA52+UBE2L3 complex activates [this gene product] [SIGNOR; PMID 34199813]
- UBA52+UBE2L5 complex activates [this gene product] [SIGNOR; PMID 34199813]
- UBA52+UBE2L6 complex activates [this gene product] [SIGNOR; PMID 34199813]
- UBA52+UBE2M complex activates [this gene product] [SIGNOR; PMID 34199813]
- UBA52+UBE2N complex activates [this gene product] [SIGNOR; PMID 34199813]
- UBA52+UBE2NL complex activates [this gene product] [SIGNOR; PMID 34199813]
- UBA52+UBE2Q1 complex activates [this gene product] [SIGNOR; PMID 34199813]
- UBA52+UBE2Q2 complex activates [this gene product] [SIGNOR; PMID 34199813]
- UBA52+UBE2R2 complex activates [this gene product] [SIGNOR; PMID 34199813]
- UBA52+UBE2S complex activates [this gene product] [SIGNOR; PMID 34199813]
- UBA52+UBE2T complex activates [this gene product] [SIGNOR; PMID 34199813]
- UBA52+UBE2U complex activates [this gene product] [SIGNOR; PMID 34199813]
- UBA52+UBE2V1 complex activates [this gene product] [SIGNOR; PMID 34199813]
- UBA52+UBE2V2 complex activates [this gene product] [SIGNOR; PMID 34199813]
- UBA52+UBE2W complex activates [this gene product] [SIGNOR; PMID 34199813]
- UBA52+UBE2Z complex activates [this gene product] [SIGNOR; PMID 34199813]
- UBB+UBE2A complex activates [this gene product] [SIGNOR; PMID 34199813]
- UBB+UBE2B complex activates [this gene product] [SIGNOR; PMID 34199813]
- UBB+UBE2C complex activates [this gene product] [SIGNOR; PMID 34199813]
- UBB+UBE2D1 complex activates [this gene product] [SIGNOR; PMID 34199813]
- UBB+UBE2D2 complex activates [this gene product] [SIGNOR; PMID 34199813]
- UBB+UBE2D3 complex activates [this gene product] [SIGNOR; PMID 34199813]
- UBB+UBE2D4 complex activates [this gene product] [SIGNOR; PMID 34199813]
- UBB+UBE2E1 complex activates [this gene product] [SIGNOR; PMID 34199813]
- UBB+UBE2E2 complex activates [this gene product] [SIGNOR; PMID 34199813]
- UBB+UBE2E3 complex activates [this gene product] [SIGNOR; PMID 34199813]
- UBB+UBE2G1 complex activates [this gene product] [SIGNOR; PMID 34199813]
- UBB+UBE2G2 complex activates [this gene product] [SIGNOR; PMID 34199813]
- UBB+UBE2H complex activates [this gene product] [SIGNOR; PMID 34199813]
- UBB+UBE2I complex activates [this gene product] [SIGNOR; PMID 34199813]
- UBB+UBE2J1 complex activates [this gene product] [SIGNOR; PMID 34199813]
- UBB+UBE2J2 complex activates [this gene product] [SIGNOR; PMID 34199813]
- UBB+UBE2K complex activates [this gene product] [SIGNOR; PMID 34199813]
- UBB+UBE2L3 complex activates [this gene product] [SIGNOR; PMID 34199813]
- UBB+UBE2L5 complex activates [this gene product] [SIGNOR; PMID 34199813]
- UBB+UBE2L6 complex activates [this gene product] [SIGNOR; PMID 34199813]
- UBB+UBE2M complex activates [this gene product] [SIGNOR; PMID 34199813]
- UBB+UBE2N complex activates [this gene product] [SIGNOR; PMID 34199813]
- UBB+UBE2NL complex activates [this gene product] [SIGNOR; PMID 34199813]
- UBB+UBE2Q1 complex activates [this gene product] [SIGNOR; PMID 34199813]
- UBB+UBE2Q2 complex activates [this gene product] [SIGNOR; PMID 34199813]
- UBB+UBE2R2 complex activates [this gene product] [SIGNOR; PMID 34199813]
- UBB+UBE2S complex activates [this gene product] [SIGNOR; PMID 34199813]
- UBB+UBE2T complex activates [this gene product] [SIGNOR; PMID 34199813]
- UBB+UBE2U complex activates [this gene product] [SIGNOR; PMID 34199813]
- UBB+UBE2V1 complex activates [this gene product] [SIGNOR; PMID 34199813]
- UBB+UBE2V2 complex activates [this gene product] [SIGNOR; PMID 34199813]
- UBB+UBE2W complex activates [this gene product] [SIGNOR; PMID 34199813]
- UBB+UBE2Z complex activates [this gene product] [SIGNOR; PMID 34199813]
- UBC+UBE2A complex activates [this gene product] [SIGNOR; PMID 34199813]
- UBC+UBE2B complex activates [this gene product] [SIGNOR; PMID 34199813]
- UBC+UBE2C complex activates [this gene product] [SIGNOR; PMID 34199813]
- UBC+UBE2D1 complex activates [this gene product] [SIGNOR; PMID 34199813]
- UBC+UBE2D2 complex activates [this gene product] [SIGNOR; PMID 34199813]
- UBC+UBE2D3 complex activates [this gene product] [SIGNOR; PMID 34199813]
- UBC+UBE2D4 complex activates [this gene product] [SIGNOR; PMID 34199813]
- UBC+UBE2E1 complex activates [this gene product] [SIGNOR; PMID 34199813]
- UBC+UBE2E2 complex activates [this gene product] [SIGNOR; PMID 34199813]
- UBC+UBE2E3 complex activates [this gene product] [SIGNOR; PMID 34199813]
- UBC+UBE2G1 complex activates [this gene product] [SIGNOR; PMID 34199813]
- UBC+UBE2G2 complex activates [this gene product] [SIGNOR; PMID 34199813]
- UBC+UBE2H complex activates [this gene product] [SIGNOR; PMID 34199813]
- UBC+UBE2I complex activates [this gene product] [SIGNOR; PMID 34199813]
- UBC+UBE2J1 complex activates [this gene product] [SIGNOR; PMID 34199813]
- UBC+UBE2J2 complex activates [this gene product] [SIGNOR; PMID 34199813]
- UBC+UBE2K complex activates [this gene product] [SIGNOR; PMID 34199813]
- UBC+UBE2L3 complex activates [this gene product] [SIGNOR; PMID 34199813]
- UBC+UBE2L5 complex activates [this gene product] [SIGNOR; PMID 34199813]
- UBC+UBE2L6 complex activates [this gene product] [SIGNOR; PMID 34199813]
- UBC+UBE2M complex activates [this gene product] [SIGNOR; PMID 34199813]
- UBC+UBE2N complex activates [this gene product] [SIGNOR; PMID 34199813]
- UBC+UBE2NL complex activates [this gene product] [SIGNOR; PMID 34199813]
- UBC+UBE2Q1 complex activates [this gene product] [SIGNOR; PMID 34199813]
- UBC+UBE2Q2 complex activates [this gene product] [SIGNOR; PMID 34199813]
- UBC+UBE2R2 complex activates [this gene product] [SIGNOR; PMID 34199813]
- UBC+UBE2S complex activates [this gene product] [SIGNOR; PMID 34199813]
- UBC+UBE2T complex activates [this gene product] [SIGNOR; PMID 34199813]
- UBC+UBE2U complex activates [this gene product] [SIGNOR; PMID 34199813]
- UBC+UBE2V1 complex activates [this gene product] [SIGNOR; PMID 34199813]
- UBC+UBE2V2 complex activates [this gene product] [SIGNOR; PMID 34199813]
- UBC+UBE2W complex activates [this gene product] [SIGNOR; PMID 34199813]
- UBC+UBE2Z complex activates [this gene product] [SIGNOR; PMID 34199813]

Intercellular roles and location: intracellular

Target: TRIM64B
Identifier: A6NI03
Protein name: Tripartite motif-containing protein 64B